# Fructosuria (SMP0000561, PW000537)

Organism: Homo sapiens
Category: Metabolite Pathway / Disease

## Description
Fructosuria, full name essential fructosuria, is a condition that presents no symptoms and is benign. Patients with this condition exhibit a mutation in the KHK gene, which leads to fructose metabolism not being completed. This is because of a lack of the enzyme fructokinase, found in the liver. It is identified by the presence of fructose in the urine, which in people without the condition should not be present.

## Reactions
1. D-Mannose 1-phosphate + Guanosine triphosphate => Guanosine diphosphate mannose + Pyrophosphate; catalyst: Mannose-1-phosphate guanyltransferase beta (GMPPB); EC 2.7.7.13; in Cytoplasm
2. Guanosine diphosphate mannose => GDP-4-Dehydro-6-deoxy-D-mannose + Water; catalyst: GDP-mannose 4,6 dehydratase (GMDS); EC 4.2.1.47; in Cytoplasm
3. D-Mannose 1-phosphate <=> Mannose 6-phosphate; catalyst: Phosphomannomutase 1 (PMM1); EC 5.4.2.8; in Cytoplasm
4. Mannose 6-phosphate <=> Fructose 6-phosphate; catalyst: Mannose-6-phosphate isomerase (MPI); EC 5.3.1.8; in Cytoplasm
5. Adenosine triphosphate + Fructose 6-phosphate => Fructose 1,6-bisphosphate + Adenosine diphosphate; catalyst: 6-phosphofructokinase, liver type (PFKL); EC 2.7.1.11; in Cytoplasm
6. Fructose 1,6-bisphosphate + Water => Phosphate + Fructose 6-phosphate; catalyst: Fructose-1,6-bisphosphatase 1 (FBP1); EC 3.1.3.11; in Cytoplasm
7. Fructose 1,6-bisphosphate <=> D-Glyceraldehyde 3-phosphate + Dihydroxyacetone phosphate; catalyst: Fructose-bisphosphate aldolase B (ALDOB); EC 4.1.2.13; in Cytoplasm
8. Dihydroxyacetone phosphate <=> D-Glyceraldehyde 3-phosphate; catalyst: Triosephosphate isomerase (TPI1); EC 5.3.1.1; in Cytoplasm
9. Adenosine triphosphate + D-Mannose => Mannose 6-phosphate + Adenosine diphosphate; catalyst: Hexokinase-1 (HK1); EC 2.7.1.1; in Mitochondrion
10. L-Fucose + Adenosine triphosphate => Fucose 1-phosphate + Adenosine diphosphate; catalyst: L-fucose kinase (FCSK); EC 2.7.1.52; in Cytoplasm
11. Fucose 1-phosphate + Guanosine triphosphate <=> GDP-L-fucose + Pyrophosphate; catalyst: Fucose-1-phosphate guanylyltransferase (FPGT); EC 2.7.7.30; in Cytoplasm
12. GDP-L-fucose + NADP <=> GDP-4-Dehydro-6-deoxy-D-mannose + NADPH; catalyst: GDP-L-fucose synthase (GFUS); EC 1.1.1.271; in Cytoplasm
13. Water + D-Fructose 2,6-bisphosphate => Phosphate + Fructose 6-phosphate; catalyst: 6-phosphofructo-2-kinase/fructose-2,6-bisphosphatase 1 (PFKFB1); in Cytoplasm
14. Sorbitol + NAD <=> NADH + D-Fructose; catalyst: Sorbitol dehydrogenase (SORD); EC 1.1.1.14; in Cytoplasm
15. Adenosine triphosphate + D-Fructose => Adenosine diphosphate + Fructose 6-phosphate; catalyst: Hexokinase-1 (HK1); EC 2.7.1.1; in Mitochondrion
16. Adenosine triphosphate + D-Fructose => Fructose 1-phosphate + Adenosine diphosphate; catalyst: Ketohexokinase (KHK); EC 2.7.1.3; in Cytoplasm
17. Fructose 1-phosphate <=> Glyceraldehyde + Dihydroxyacetone phosphate; catalyst: Fructose-bisphosphate aldolase A (ALDOA); EC 4.1.2.13; in Cytoplasm
18. Water + β-D-Fructose 2-phosphate => D-Fructose + Phosphoric acid; catalyst: 14 kDa phosphohistidine phosphatase (PHPT1); EC 3.1.3.-; in Cytoplasm
19. Sorbitol + NADP <=> α-D-Glucose + NADPH; catalyst: Aldose reductase (AKR1B1); EC 1.1.1.21; in Cytoplasm

## Linked pathways
Amino Sugar Metabolism (SMP0000045) via Fructose 6-phosphate; Galactose Metabolism (SMP0000043) via α-D-Glucose; Glycolysis (SMP0000040) via Dihydroxyacetone phosphate, Fructose 6-phosphate

## Proteins
Fucose-1-phosphate guanylyltransferase (FPGT, O14772); L-fucose kinase (FCSK, Q8N0W3); Sorbitol dehydrogenase (SORD, Q00796); GDP-mannose 4,6 dehydratase (GMDS, O60547); Hexokinase-1 (HK1, P19367); GDP-L-fucose synthase (GFUS, Q13630); Fructose-1,6-bisphosphatase 1 (FBP1, P09467); Mannose-6-phosphate isomerase (MPI, P34949); 6-phosphofructo-2-kinase/fructose-2,6-bisphosphatase 1 (PFKFB1, P16118); 6-phosphofructokinase, liver type (PFKL, P17858); Triosephosphate isomerase (TPI1, P60174); Fructose-bisphosphate aldolase A (ALDOA, P04075); Fructose-bisphosphate aldolase B (ALDOB, P05062); Ketohexokinase (KHK, P50053); Phosphomannomutase 1 (PMM1, Q92871); Mannose-1-phosphate guanyltransferase beta (GMPPB, Q9Y5P6); Aldose reductase (AKR1B1, P15121); 14 kDa phosphohistidine phosphatase (PHPT1, Q9NRX4)

## Metabolites
Adenosine diphosphate; Adenosine triphosphate; D-Fructose; D-Fructose 2,6-bisphosphate; D-Glyceraldehyde 3-phosphate; D-Mannose; D-Mannose 1-phosphate; Dihydroxyacetone phosphate; Fructose 1,6-bisphosphate; Fructose 1-phosphate; Fructose 6-phosphate; Fucose 1-phosphate; GDP-4-Dehydro-6-deoxy-D-mannose; GDP-L-fucose; Glyceraldehyde; Guanosine diphosphate mannose; Guanosine triphosphate; L-Fucose; Mannose 6-phosphate; NAD; NADH; NADP; NADPH; Phosphate; Phosphoric acid; Pyrophosphate; Sorbitol; Water; α-D-Glucose; β-D-Fructose 2-phosphate

## References
PMID 4875257, PMID 29870677, PMID 24931670, PMID 23031075, PMID 8435445, PMID 2492527, PMID 2498333, PMID 7782086, PMID 8088829, PMID 9183016, PMID 25574816, PMID 12383260, PMID 10931946, PMID 3207429, PMID 9531504, PMID 15164054, PMID 10980531